YNCE0021C (SGD:S000006594)
Organism: Saccharomyces cerevisiae S288C
Type: Gene Ontology causal activity model

Annotated activities:
- YNCE0021C acts in translational elongation [PMID 9023104]
- YNCE0021C acts in regulation of translation in response to stress [PMID 27609601]
- YNCE0021C has ribosome binding [PMID 27609601]
- YNCE0021C has translation repressor activity [PMID 27609601]
- YNCE0021C has triplet codon-amino acid adaptor activity [PMID 9023104]
Other statements:
- YNCE0021C (located in cytosol) [PMID 9023104]